Reaction: 2 indole-5,6-quinone (MNXM5183) + 2 H2O (WATER) = 2 5,6-dihydroxyindole (MNXM730705) + O2 (MNXM735438)
Mass and charge balanced.
Compounds:
- indole-5,6-quinone (MNXM5183; chebi:27406), C8H5NO2, charge 0, SMILES O=C1C=C2C=CNC2=CC1=O
- H2O (WATER; mnx:WATER), H2O, charge 0, SMILES [H]O[H]
- 5,6-dihydroxyindole (MNXM730705; chebi:27404), C8H7NO2, charge 0, SMILES OC1=C(O)C=C2NC=CC2=C1
- O2 (MNXM735438; chebi:15379), O2, charge 0, SMILES O=O

The same reaction in each source database:
- BiGG: 2 H2O H2O + 2 Indole-5,6-Quinone = O2 O2 + 2 Dopaminochrome
- KEGG: 2 5,6-Dihydroxyindole + Oxygen <=> 2 Indole-5,6-quinone + 2 H2O
- Rhea: 2 5,6-dihydroxyindole + O2 = 2 indole-5,6-quinone + 2 H2O
- ModelSEED: O2 + 2 DHI = 2 H2O + 2 Indole-5,6-quinone
- VMH: O2 + 2 5,6-Dihydroxyindole => 2 Water + 2 Indole-5,6-Quinone
- VMH: O2 + 2 dopaminochrome => 2 Water + 2 Indole-5,6-Quinone

Names: Tyrosinase: 5, 6-Dihydroxyindole Oxygen Oxidoreductase; 5,6-dihydroxyindole:oxygen oxidoreductase; 5,6-Dihydroxyindole:oxygen oxidoreductase; R04884; tyrosinase
EC numbers: 1.14.18.1 (tyrosinase)
Source identifiers: BiGG TYRDHINDOX, KEGG R04884, Rhea 33515, ModelSEED rxn03337, VMH HMR_9734, VMH TYRDHINDOX
MetaNetX MNXR149014
